Reaction: L-aspartate (MNXM1364497) [side 1] + Na(+) (MNXM27) [side 1] = L-aspartate (MNXM1364497) [side 2] + Na(+) (MNXM27) [side 2]
Mass and charge balanced. Transport between compartments.
Compounds:
- L-aspartate (MNXM1364497; chebi:29991), C4H6NO4, charge -1, SMILES [NH3+][C@@H](CC(=O)[O-])C(=O)[O-]
- Na(+) (MNXM27; chebi:29101), Na, charge 1, SMILES [Na+]

The same reaction in each source database:
- BiGG: L-Aspartate [chloroplast] + Sodium [chloroplast] = L-Aspartate [cytosol] + Sodium [cytosol]
- BiGG: L-Aspartate [mitochondrion] + Sodium [mitochondrion] = L-Aspartate [cytosol] + Sodium [cytosol]
- BiGG: L-Aspartate [cytosol] + Sodium [cytosol] = L-Aspartate [extracellular] + Sodium [extracellular]
- ModelSEED: L-Aspartate [inside] + Na+ [inside] = L-Aspartate [outside] + Na+ [outside]
- VMH: Sodium [extracellular] + L-aspartate [extracellular] => Sodium [cytosol] + L-aspartate [cytosol]

Names: Aspartate:Na+ symporter, chloroplast; Aspartate:Na+ symporter, mitochondrial; Major Facilitator(MFS); Aspartate:Na+ symporter; R_ASPNA1th; R_ASPNA1tm
EC numbers: 2.A.18.6.3
Source identifiers: BiGG ASPNA1th, BiGG ASPNA1tm, BiGG r1143, ModelSEED rxn34357, ModelSEED rxn34493, VMH r1143
MetaNetX MNXR96086
